Curated chemical-gene interactions, Comparative Toxicogenomics Database
Organism: Crotalus adamanteus

Effects on cell and tissue processes:
- the compound results in decreased phospholipase A2 activity (PMID 27571102)

Compound: varespladib methyl (MeSH C545088)
